MNXR195930: R06499

Reaction: dTDP-L-oleandrose + Avermectin A1b monosaccharide = Avermectin A1b + dTDP + 3 H(+)
Mass and charge balanced.
Compounds:
- dTDP-L-oleandrose (MNXM1082; chebi:29732), C17H28N2O14P2, charge 0, SMILES CO[C@H]1C[C@@H](OP(=O)(O)OP(=O)(O)OC[C@H]2O[C@@H](N3C=C(C)C(=O)NC3=O)C[C@@H]2O)O[C@@H](C)[C@@H]1O
- Avermectin A1b monosaccharide (MNXM1370811; seedM:cpd08763), C41H60O11, charge 0, SMILES CO[C@H]1C[C@H](O[C@@H]2/C(C)=C/C[C@@H]3C[C@@H](C[C@]4(C=C[C@H](C)[C@@H](C(C)C)O4)O3)OC(=O)[C@@H]3C=C(C)[C@@H](OC)[C@H]4OC/C(=C/C=C/[C@@H]2C)[C@]43O)O[C@@H](C)[C@@H]1O
- Avermectin A1b (MNXM1363737; chebi:29525), C48H72O14, charge 0, SMILES CO[C@H]1C[C@H](O[C@H]2[C@H](C)O[C@@H](O[C@@H]3/C(C)=C/C[C@@H]4C[C@@H](C[C@]5(C=C[C@H](C)[C@@H](C(C)C)O5)O4)OC(=O)[C@@H]4C=C(C)[C@@H](OC)[C@H]5OC/C(=C\C=C\[C@@H]3C)[C@]54O)C[C@@H]2OC)O[C@@H](C)[C@@H]1O
- dTDP (MNXM152; chebi:58369), C10H13N2O11P2, charge -3, SMILES CC1=CN([C@H]2C[C@H](O)[C@@H](COP(=O)([O-])OP(=O)([O-])[O-])O2)C(=O)NC1=O
- H(+) (MNXM1; mnx:PROTON), H, charge 1, SMILES [H+]
EC numbers: 2.4.1.-

The same reaction in each source database:
- ModelSEED rxn04360 (R06499): dTDP-L-oleandrose + Avermectin A1b monosaccharide = dTDP + Avermectin A1b
